TP53 regulates transcription of several additional cell death genes whose specific roles in p53-dependent apoptosis remain uncertain

Organism: Homo sapiens
Source: Reactome R-HSA-6803205

The exact mechanisms of action of several other pro-apoptotic TP53 (p53) targets, such as TP53I3 (PIG3), RABGGTA, BCL2L14, BCL6, NDRG1 and PERP, remain uncertain (Attardi et al. 2000, Guo et al. 2001, Samuels-Lev et al. 2001, Contente et al. 2002, Ihrie et al. 2003, Bergamaschi et al. 2004, Stein et al. 2004, Phan and Dalla-Favera 2004, Jen and Cheung 2005, Margalit et al. 2006, Zhang et al. 2007, Saito et al. 2009, Davies et al. 2009, Giam et al. 2012).
PMID: 11684014, 15577913, 14729977, 19549844, 11054413, 23059823, 10733530, 19040420, 17442733, 16249378, 15377670, 11919562, 14614825, 16140933

Part of: TP53 Regulates Transcription of Cell Death Genes

Steps in order:

(1) TP53 family members bind the TP53I3 (PIG3) gene promoter
PIG3 Gene (TP53I3) + (p-S15,S20-TP53,TP63,TP73):(ASPP1,ASPP2) → (p-S15,S20-TP53,TP63,TP73):(PPP1R13B,TP53BP2):TP53I3 Gene
Compartment: nucleoplasm
TP53 (p53) binds a pentanucleotide microsatellite sequence in the promoter of the TP53I3 (PIG3) gene that shares a limited similarity with the consensus sequence of the p53 response element (Contente et al. 2002). TP63 (p63) and TP73 (p73), members of the p53 protein family, can also bind the promoter of TP53I3 (Bergamaschi et al. 2004). Formation of a complex between p53 family members and ASSP proteins PPP1R13B (ASPP1) or TP53BP2 (ASPP2) enhances binding of TP53 (Samuels-Lev et al. 2001), TP63 or TP73 to the TP53I3 promoter (Bergamaschi et al. 2004).
Where:
  (p-S15,S20-TP53,TP63,TP73):(ASPP1,ASPP2) = complex of ASPP1,ASPP2, p-S15,S20-TP53,TP63,TP73
  ASPP1,ASPP2 = any of PPP1R13B, TP53BP2
  p-S15,S20-TP53,TP63,TP73 = any of p-S15,S20-TP53 Tetramer, p63 tetramer, TP73 Tetramer
  p-S15,S20-TP53 Tetramer = complex of 4 p-S15,S20-TP53
  p-S15,S20-TP53: with O-phospho-L-serine at 20, O-phospho-L-serine at 15
  p63 tetramer = complex of 4 TP63
  TP73 Tetramer = complex of 4 TP73
  (p-S15,S20-TP53,TP63,TP73):(PPP1R13B,TP53BP2):TP53I3 Gene = complex of PIG3 Gene (TP53I3), (p-S15,S20-TP53,TP63,TP73):(ASPP1,ASPP2)
PMID: 11684014, 14729977, 11919562
Follows, from another pathway: p53 family members bind ASPP1 or ASPP2 (in Regulation of TP53 Activity through Association with Co-factors)
Next: step 2

(2) TP53 stimulates expression of the TP53I3 (PIG3) gene
PIG3 Gene (TP53I3) [nucleoplasm] → TP53I3 [cytosol]
Activators (+): (p-S15,S20-TP53,TP63,TP73):(PPP1R13B,TP53BP2):TP53I3 Gene [nucleoplasm] (active unit: (p-S15,S20-TP53,TP63,TP73):(ASPP1,ASPP2))
TP53 (p53) activates transcription of the TP53I3 (PIG3) gene by binding to the pentanucleotide microsatellite sequence in the TP53I3 gene promoter that shares a limited similarity with the consensus p53 response element (Contente et al. 2002). Transcription of the TP53I3 gene can also be activated by p53 family members TP63 (p63) and TP73 (p73) (Bergamaschi et al. 2004). ASPP proteins PPP1R13B (ASPP1) and TP53BP2 (ASPP2) form a complex with p53 family members, leading to increased binding of p53 family members to the TP53I3 promoter and enhanced transcription of TP53I3 (Samuels-Lev et al. 2001, Bergamaschi et al. 2004).
PMID: 11684014, 14729977, 11919562
Next: step 3

(3) TP53I3 dimerizes
2 TP53I3 → TP53I3 Dimer
Compartment: cytosol
TP53I3 (PIG3) forms a homodimer. The dimer interface is formed by two beta strands and an alpha helix of the cofactor-binding domain. Beta strands of the two monomeric subunits are bonded through anti-parallel hydrogen bonds (Porte et al. 2009).
Where:
  TP53I3 Dimer = complex of 2 TP53I3
PMID: 19349281
Next: step 4

(4) TP53I3 oxidoreductase generates unstable semiquinones
2 1,2-Naphthoquinone + NADPH + H+ → 2 semiquinone + NADP+
Compartment: cytosol
Catalysed by: TP53I3 Dimer, quinone reductase (NADPH) activity (EC 1.6.5.5)
TP53I3 (PIG3) possesses a NADPH quinone reductase activity, with 1,2-naphthoquinone being its preferred substrate. TP53I3 reduces 1,2-naphthoquinone to a highly unstable semiquinone free radical. Semiquinone reacts with oxygen yielding a quinone and superoxide aninon. Reactive oxygen species (ROS) produced as a result of TP53I3 activity contribute to apoptosis (Porte et al. 2009).
PMID: 19349281
Next: step 5

(5) Semiquinone reacts with oxygen
semiquinone + O2 → 1,2-Naphthoquinone + O2.-
Compartment: cytosol
Semiquinone spontaneously reacts with oxygen to revert to a quinone state and produces superoxide anion (Oppermann 2007, Porte et al. 2009).
Where:
  O2.- = superoxide
PMID: 19349281, 17009925

(6) TP53 binds the RABGGTA gene
p-S15,S20-TP53 Tetramer + RABGGTA Gene → p-S15,S20-TP53 Tetramer:RABGGTA Gene
Compartment: nucleoplasm
The RABGGTA gene possesses three p53 response elements, one in the promoter and two downstream of the transcription start site. TP53 (p53) can bind, at least, to the promoter p53 response element of the RABGGTA gene (Jen and Cheung 2005).
Where:
  p-S15,S20-TP53 Tetramer:RABGGTA Gene = complex of p-S15,S20-TP53 Tetramer, RABGGTA Gene
PMID: 16140933
Follows, from another pathway: CHEK2 phosphorylates TP53 (in Stabilization of p53); CHEK1 phosphorylates TP53 (in G2/M DNA damage checkpoint); PLK3 phosphorylates TP53 (in Regulation of TP53 Activity through Phosphorylation)
Next: step 7

(7) TP53 stimulates RABGGTA expression
RABGGTA Gene [nucleoplasm] → RABGGTA [plasma membrane]
Activators (+): p-S15,S20-TP53 Tetramer:RABGGTA Gene [nucleoplasm] (active unit: p-S15,S20-TP53 Tetramer)
Binding of TP53 (p53) to the p53 response element in the promoter of the RABGGTA gene promotes RABGGTA transcription (Jen and Cheung 2005).
PMID: 16140933
Next: step 8

(8) RABGGTA binds RABGGTB
RABGGTB + RABGGTA → RGGT
Compartment: plasma membrane
RABGGTA associates with RABGGTB to form RAB geranylgeranyl transferase (RGGT or RAB GGTase). This was initially shown using proteins purified from rat brain (Seabra et al. 1992), but the complex is evolutionarily conserved in human cells (Baron and Seabra 2008).
Where:
  RGGT = complex of RABGGTB, RABGGTA
PMID: 1321151, 18532927
Next: step 9

(9) CHM binds RGGT
RGGT [plasma membrane] + CHM [cytosol] → RGGT:CHM [plasma membrane]
RAB escort protein CHM (REP1) binds the RAB geranylgeranyl transferase complex, RGGT, composed of RABGGTA and RABGGTB (Baron and Seabra 2008). The interaction between CHM and the RGGT complex is enhanced by the presence of phosphoisoprenoids (Thoma et al. 2001). The complex of RGGT and CHM catalyzes geranylgeranylation of small GTPases RAB1A, RAB3A and RAB5A, which is needed for the membrane localization of RABs (Farnsworth et al. 1994). RAB geranylgeranyl transferase can play an anti-apoptotic role, through an unknown mechanism (Lackner et al. 2005). RAB5A, the substrate of RGGT:CHM complex, was shown to positively regulate formation of autophagosomes (Li et al. 2013).
Where:
  RGGT:CHM = complex of RGGT, CHM
PMID: 7991565, 11675392, 15837622, 18532927, 23182941

(10) TP53 or TP63 binds the PERP gene
p-S15,S20-TP53,TP63 + PERP Gene → (p-S15,S20-TP53,TP63):PERP Gene
Compartment: nucleoplasm
The PERP gene possesses two p53 response elements in its promoter region and at least one p53 response element in its first intron, which are involved in the recruitment of TP53 (p53) or TP63 (p63) to the PERP gene locus (Attardi et al. 2000, Ihrie et al. 2005).
Where:
  p-S15,S20-TP53,TP63 = any of p-S15,S20-TP53 Tetramer, p63 tetramer
  (p-S15,S20-TP53,TP63):PERP Gene = complex of p-S15,S20-TP53,TP63, PERP Gene
PMID: 15797384, 10733530
Follows, from another pathway: CHEK2 phosphorylates TP53 (in Stabilization of p53); CHEK1 phosphorylates TP53 (in G2/M DNA damage checkpoint); PLK3 phosphorylates TP53 (in Regulation of TP53 Activity through Phosphorylation)
Next: step 11

(11) TP53 or TP63 stimulates PERP gene expression
PERP Gene [nucleoplasm] → PERP [plasma membrane]
Activators (+): (p-S15,S20-TP53,TP63):PERP Gene [nucleoplasm] (active unit: p-S15,S20-TP53,TP63)
Binding of TP53 (p53) or TP63 (p63) to p53 response elements in the promoter and/or the first intron of the PERP gene promotes PERP transcription (Attardi et al. 2000, Ihrie et al. 2005). E2F1 may cooperate with TP53 in the transcriptional activation of PERP (Attardi et al. 2000). PERP is a transmembrane protein that specifically localizes to desmosomes and is important for epithelial integrity. PERP is involved in p53-dependent apoptosis (Attardi et al. 2000, Ihrie et al. 2003) and may act through contributing to caspase activation (Davies et al. 2009).
PMID: 15797384, 10733530, 19040420, 14614825

(12) TP53 binds the BCL6 gene
p-S15,S20-TP53 Tetramer + BCL6 gene → p-S15,S20-TP53 Tetramer:BCL6 Gene
Compartment: nucleoplasm
TP53 (p53) binds the p53 response element located in the first intron of the BCL6 gene. This region of the BCL6 gene is frequently subject to translocations, point mutations and deletions in B-cell non-Hodgkin lymphoma (Margalit et al. 2006).
Where:
  p-S15,S20-TP53 Tetramer:BCL6 Gene = complex of p-S15,S20-TP53 Tetramer, BCL6 gene
PMID: 16249378
Follows, from another pathway: CHEK2 phosphorylates TP53 (in Stabilization of p53); CHEK1 phosphorylates TP53 (in G2/M DNA damage checkpoint); PLK3 phosphorylates TP53 (in Regulation of TP53 Activity through Phosphorylation)
Next: step 13

(13) TP53 stimulates BCL6 expression
BCL6 gene → BCL6
Compartment: nucleoplasm
Activators (+): p-S15,S20-TP53 Tetramer:BCL6 Gene (active unit: p-S15,S20-TP53 Tetramer)
Binding of TP53 (p53) to the p53 response element in the first intron of the BCL6 gene promotes BCL6 transcription (Margalit et al. 2006). BCL6 is a transcriptional repressor that has been implicated as a facilitator of apoptosis, through inhibition of BCL2 expression (Saito et al. 2009), but also as an inhibitor of apoptosis, through inhibition of TP53 expression (Phan and Dalla-Favera 2004).
PMID: 15577913, 16249378, 19549844

(14) TP53 binds the BCL2L14 gene
p-S15,S20-TP53 Tetramer + BCLG Gene (BCL2L14) → p-S15,S20-TP53 Tetramer:BCL2L14 Gene
Compartment: nucleoplasm
TP53 (p53) binds the p53 response element in the first intron of the BCL2L14 (BCLG) gene. Another p53 response element is found in the promoter region of the BCL2L14 gene but seems to interact with TP53 with low affinity (Miled et al. 2005).
Where:
  p-S15,S20-TP53 Tetramer:BCL2L14 Gene = complex of p-S15,S20-TP53 Tetramer, BCLG Gene (BCL2L14)
PMID: 15958553
Follows, from another pathway: CHEK2 phosphorylates TP53 (in Stabilization of p53); CHEK1 phosphorylates TP53 (in G2/M DNA damage checkpoint); PLK3 phosphorylates TP53 (in Regulation of TP53 Activity through Phosphorylation)
Next: step 15

(15) TP53 stimulates BCL2L14 gene expression
BCLG Gene (BCL2L14) [nucleoplasm] → BCL2L14 [cytosol]
Activators (+): p-S15,S20-TP53 Tetramer:BCL2L14 Gene [nucleoplasm] (active unit: p-S15,S20-TP53 Tetramer)
Binding of TP53 (p53) to p53 response element(s) in the first intron and, possibly, the promoter region of BCL2L14 stimulates transcription of the BCL2L14 gene. BCL2L14 (BCLG) is a BCL2 family member with an unknown function and a proposed but uncertain pro-apoptotic role (Guo et al. 2001, Giam et al. 2012).
PMID: 11054413, 23059823, 15958553

(16) TP53 binds the BIRC5 gene
p-S15,S20-TP53 Tetramer + BIRC5 Gene → p-S15,S20-TP53 Tetramer:BIRC5 Gene
Compartment: nucleoplasm
TP53 (p53) binds the p53 response element in the promoter of the BIRC5 (survivin) gene (Hoffman et al. 2002).
Where:
  p-S15,S20-TP53 Tetramer:BIRC5 Gene = complex of p-S15,S20-TP53 Tetramer, BIRC5 Gene
PMID: 11714700
Follows, from another pathway: CHEK2 phosphorylates TP53 (in Stabilization of p53); CHEK1 phosphorylates TP53 (in G2/M DNA damage checkpoint); PLK3 phosphorylates TP53 (in Regulation of TP53 Activity through Phosphorylation)
Next: step 17

(17) TP53 inhibits BIRC5 expression
BIRC5 Gene → BIRC5
Compartment: nucleoplasm
Inhibitors (-): p-S15,S20-TP53 Tetramer:BIRC5 Gene (active unit: p-S15,S20-TP53 Tetramer)
Upon binding to the p53 response element in the promoter of the BIRC5 (survivin) gene, TP53 (p53) inhibits transcription of BIRC5, an inhibitor of apoptosis (Hoffman et al. 2002).
PMID: 11714700

(18) TP53 binds the NDRG1 gene promoter
p-S15,S20-TP53 Tetramer + NDRG1 Gene → p-S15,S20-TP53 Tetramer:NDRG1 Gene
Compartment: nucleoplasm
TP53 (p53) binds p53-response element(s) in the promoter of the NDRG1 gene (Stein et al. 2004, Zhang et al. 2007).
Where:
  p-S15,S20-TP53 Tetramer:NDRG1 Gene = complex of p-S15,S20-TP53 Tetramer, NDRG1 Gene
PMID: 17442733, 15377670
Follows, from another pathway: CHEK2 phosphorylates TP53 (in Stabilization of p53); CHEK1 phosphorylates TP53 (in G2/M DNA damage checkpoint); PLK3 phosphorylates TP53 (in Regulation of TP53 Activity through Phosphorylation)
Next: step 19

(19) TP53 stimulates NDRG1 gene expression
NDRG1 Gene [nucleoplasm] → NDRG1 [cytosol]
Activators (+): p-S15,S20-TP53 Tetramer:NDRG1 Gene [nucleoplasm] (active unit: p-S15,S20-TP53 Tetramer)
Binding of TP53 (p53) to the NDRG1 gene promoter stimulates NDRG1 expression (Stein et al. 2004, Zhang et al. 2007). NDRG1 may positively regulate TP53-mediated apoptosis (Stein et al. 2004) or TP53-mediated cell cycle arrest (Zhang et al. 2007). The exact function of NDRG1 has not been elucidated. Most studies suggest that NDRG1 has a tumor suppressive role, but there are conflicting reports, showing that NDRG1 may act as an oncogene in some settings (reviewed by Liu et al. 2012, Sun and Cao 2013).
PMID: 17442733, 24260043, 23671130, 15377670

Genes (14): BCL2L14, BCL6, BIRC5, CHM, NDRG1, PERP, PPP1R13B, RABGGTA, RABGGTB, TP53, TP53BP2, TP53I3, TP63, TP73